Organism: Glycine max (Soybean) (Glycine hispida)

Sub-pathway: UDP-alpha-D-glucuronate from UDP-alpha-D-glucose
Step 1 of 1: UDP-glucose 6-dehydrogenase 1, gene UGD1, UniProt Q96558, EC 1.1.1.22
  UDP-alpha-D-glucose + 2 NAD(+) + H2O = UDP-alpha-D-glucuronate + 2 NADH + 3 H(+) [RHEA:23596]
  Function: Involved in the biosynthesis of UDP-glucuronic acid (UDP-GlcA), providing nucleotide sugars for cell-wall polymers.

Pathway: UDP-alpha-D-glucuronate biosynthesis (nucleotide-sugar biosynthesis) in Glycine max (Soybean) (Glycine hispida).
